microRNA: hsa-miR-507
Species: Homo sapiens
Database: DIANA-TarBase

Experimentally supported targets (71):
- RWDD2B (RWD domain containing 2B)
- STX17 (syntaxin 17)
- ZNF782 (zinc finger protein 782)
- ANKRD17 (ankyrin repeat domain 17)
- SYNE1 (spectrin repeat containing nuclear envelope protein 1)
- KLHL41 (kelch like family member 41)
- LPP (LIM domain containing preferred translocation partner in lipoma)
- KAT6A (lysine acetyltransferase 6A)
- RPL30 (ribosomal protein L30)
- SRSF3 (serine and arginine rich splicing factor 3)
- SRRM2 (serine/arginine repetitive matrix 2)
- NAA50 (N-alpha-acetyltransferase 50, NatE catalytic subunit)
- PNLIPRP1 (pancreatic lipase related protein 1)
- GLIPR1 (GLI pathogenesis related 1)
- ZCCHC14 (zinc finger CCHC-type containing 14)
- GAB2 (GRB2 associated binding protein 2)
- ZBTB20 (zinc finger and BTB domain containing 20)
- TTC3 (tetratricopeptide repeat domain 3)
- SMARCA2 (SWI/SNF related BAF chromatin remodeling complex subunit ATPase 2)
- PPIG (peptidylprolyl isomerase G)
- PLEKHG2 (pleckstrin homology and RhoGEF domain containing G2)
- HNRNPF (heterogeneous nuclear ribonucleoprotein F)
- RSU1 (Ras suppressor protein 1)
- SOS1 (SOS Ras/Rac guanine nucleotide exchange factor 1)
- REV3L (REV3 like, DNA directed polymerase zeta catalytic subunit)
- MLXIP (MLX interacting protein)
- PI15 (peptidase inhibitor 15)
- ITPR1 (inositol 1,4,5-trisphosphate receptor type 1)
- TEF (TEF transcription factor, PAR bZIP family member)
- TRIQK (triple QxxK/R motif containing)
- LRRC36 (leucine rich repeat containing 36)
- TCAF2 (TRPM8 channel associated factor 2)
- DST (dystonin)
- ATF3 (activating transcription factor 3)
- SLC25A3 (solute carrier family 25 member 3)
- RAB22A (RAB22A, member RAS oncogene family)
- MMP16 (matrix metallopeptidase 16)
- BIRC6 (baculoviral IAP repeat containing 6)
- NDUFAF7 (NADH:ubiquinone oxidoreductase complex assembly factor 7)
- RLIM (ring finger protein, LIM domain interacting)
- ZNF184 (zinc finger protein 184)
- ZNF496 (zinc finger protein 496)
- TCAF1 (TRPM8 channel associated factor 1)
- NSRP1 (nuclear speckle splicing regulatory protein 1)
- SNX27 (sorting nexin 27)
- MAST4 (microtubule associated serine/threonine kinase family member 4)
- AOX1 (aldehyde oxidase 1)
- TSPYL4 (TSPY like 4)
- SATB1 (SATB homeobox 1)
- KCNJ3 (potassium inwardly rectifying channel subfamily J member 3)
- USF3 (upstream transcription factor family member 3)
- KIAA0319L (KIAA0319 like)
- EMP1 (epithelial membrane protein 1)
- ANKEF1 (ankyrin repeat and EF-hand domain containing 1)
- UAP1L1 (UDP-N-acetylglucosamine pyrophosphorylase 1 like 1)
- CLDN1 (claudin 1)
- OPHN1 (oligophrenin 1)
- TMX2 (thioredoxin related transmembrane protein 2)
- PDIA6 (protein disulfide isomerase family A member 6)
- KAT6B (lysine acetyltransferase 6B)
- EIF4G2 (eukaryotic translation initiation factor 4 gamma 2)
- TUT4 (terminal uridylyl transferase 4)
- CUL4A (cullin 4A)
- TPM1 (tropomyosin 1)
- ABHD18 (abhydrolase domain containing 18)
- SLC5A3 (solute carrier family 5 member 3)
- SCARB2 (scavenger receptor class B member 2)
- BCL10 (BCL10 immune signaling adaptor)
- ASAH2 (N-acylsphingosine amidohydrolase 2)
- RRM2B (ribonucleotide reductase regulatory TP53 inducible subunit M2B)
- CCNC (cyclin C)
